BioModels MODEL9089538076: Ajay_Bhalla_2004_PKM_MKP3_Tuning (part 3 of 4)

Publication: PMID 15548210

91. PLA2_slash_PLA2_star__minus_Ca_slash_kenz_2: PLA2_slash_PLA2_star__minus_Ca_slash_kenz_slash_kenz_cplx [geometry] => AA [geometry] + PLA2_slash_PLA2_star__minus_Ca [geometry]
   rate = k3 * PLA2_slash_PLA2_star__minus_Ca_slash_kenz_slash_kenz_cplx
   with k3 = 1.8e-13 litre second^-1
92. MAPK_star__slash_MAPK_star__1: PLA2_slash_PLA2_minus_cytosolic [geometry] + MAPK_star_ [geometry] <=> MAPK_star__slash_MAPK_star__slash_MAPK_star__cplx [geometry]
   rate = k1 * PLA2_slash_PLA2_minus_cytosolic * MAPK_star_ - k2 * MAPK_star__slash_MAPK_star__slash_MAPK_star__cplx
   with k1 = 2.92505e-15 litre^2 10^-6 mole^-1 second^-1, k2 = 6e-14 litre second^-1
   Km = 25uM @ 50 uM ATP and 1mg/ml MBP (huge XS of substrate) Vmax = 4124 pmol/min/ml at a conc of 125 pmol/ml of enz, so: k3 = .5/sec (rate limiting) k1 = (k2 + k3)/Km = (.5 + 0)/(25*6e5) = 2e-8 (#/cell)^-1 #s from Sanghera et al JBC 265 pp 52 , 1990. From Nemenoff et al JBC 268(3):1960-1964 - using Sanghera\'s 1e-4 ratio of MAPK to protein, we get k3 = 7/sec from 1000 pmol/min/mg fig 5
93. MAPK_star__slash_MAPK_star__2: MAPK_star__slash_MAPK_star__slash_MAPK_star__cplx [geometry] => PLA2_slash_PLA2_star_ [geometry] + MAPK_star_ [geometry]
   rate = k3 * MAPK_star__slash_MAPK_star__slash_MAPK_star__cplx
   with k3 = 1.5e-14 litre second^-1
94. MAPK_star__slash_MAPK_star__minus_feedback_1: MAPK_slash_craf_minus_1_star_ [geometry] + MAPK_star_ [geometry] <=> MAPK_star__slash_MAPK_star__minus_feedback_slash_MAPK_star__minus_feedback_cplx [geometry]
   rate = k1 * MAPK_slash_craf_minus_1_star_ * MAPK_star_ - k2 * MAPK_star__slash_MAPK_star__minus_feedback_slash_MAPK_star__minus_feedback_cplx
   with k1 = 2.92505e-15 litre^2 10^-6 mole^-1 second^-1, k2 = 6e-14 litre second^-1
   Ueki et al JBC 269(22):15756-15761 show the presence of this step, but not the rate consts, which are derived from Sanghera et al JBC 265(1):52-57, 1990, see the deriv in the MAPK* notes.
95. MAPK_star__slash_MAPK_star__minus_feedback_2: MAPK_star__slash_MAPK_star__minus_feedback_slash_MAPK_star__minus_feedback_cplx [geometry] => MAPK_slash_craf_minus_1_star__star_ [geometry] + MAPK_star_ [geometry]
   rate = k3 * MAPK_star__slash_MAPK_star__minus_feedback_slash_MAPK_star__minus_feedback_cplx
   with k3 = 1.5e-14 litre second^-1
96. MAPK_star__slash_phosph_Sos_1: Sos_slash_Sos [geometry] + MAPK_star_ [geometry] <=> MAPK_star__slash_phosph_Sos_slash_phosph_Sos_cplx [geometry]
   rate = k1 * Sos_slash_Sos * MAPK_star_ - k2 * MAPK_star__slash_phosph_Sos_slash_phosph_Sos_cplx
   with k1 = 2.92505e-14 litre^2 10^-6 mole^-1 second^-1, k2 = 6e-14 litre second^-1
   See Porfiri and McCormick JBC 271:10 pp5871 1996 for the existence of this step. We\'ll take the rates from the ones used for the phosph of Raf by MAPK. Sep 17 1997: The transient activation curve matches better with k1 up by 10 x.
97. MAPK_star__slash_phosph_Sos_2: MAPK_star__slash_phosph_Sos_slash_phosph_Sos_cplx [geometry] => Sos_slash_Sos_star_ [geometry] + MAPK_star_ [geometry]
   rate = k3 * MAPK_star__slash_phosph_Sos_slash_phosph_Sos_cplx
   with k3 = 1.5e-14 litre second^-1
98. PLCbeta_slash_PLC_minus_Ca_slash_PLC_minus_Ca_1: PIP2 [geometry] + PLCbeta_slash_PLC_minus_Ca [geometry] <=> PLCbeta_slash_PLC_minus_Ca_slash_PLC_minus_Ca_slash_PLC_minus_Ca_cplx [geometry]
   rate = k1 * PIP2 * PLCbeta_slash_PLC_minus_Ca - k2 * PLCbeta_slash_PLC_minus_Ca_slash_PLC_minus_Ca_slash_PLC_minus_Ca_cplx
   with k1 = 3.78e-15 litre^2 10^-6 mole^-1 second^-1, k2 = 6e-14 litre second^-1
   From Sternweis et al Phil Trans R Soc Lond 1992, also matched by Homma et al. k1 = 1.5e-5, now 4.2e-6 k2 = 70/sec; now 40/sec k3 = 17.5/sec; now 10/sec Note that the wording in Sternweis et al is ambiguous re the Km.
99. PLCbeta_slash_PLC_minus_Ca_slash_PLC_minus_Ca_2: PLCbeta_slash_PLC_minus_Ca_slash_PLC_minus_Ca_slash_PLC_minus_Ca_cplx [geometry] => DAG [geometry] + IP3 [geometry] + PLCbeta_slash_PLC_minus_Ca [geometry]
   rate = k3 * PLCbeta_slash_PLC_minus_Ca_slash_PLC_minus_Ca_slash_PLC_minus_Ca_cplx
   with k3 = 1.5e-14 litre second^-1
100. PLCbeta_slash_PLC_minus_Ca_minus_Gq_slash_PLCb_minus_Ca_minus_Gq_1: PIP2 [geometry] + PLCbeta_slash_PLC_minus_Ca_minus_Gq [geometry] <=> PLCbeta_slash_PLC_minus_Ca_minus_Gq_slash_PLCb_minus_Ca_minus_Gq_slash_PLCb_minus_Ca_minus_Gq_cplx [geometry]
   rate = k1 * PIP2 * PLCbeta_slash_PLC_minus_Ca_minus_Gq - k2 * PLCbeta_slash_PLC_minus_Ca_minus_Gq_slash_PLCb_minus_Ca_minus_Gq_slash_PLCb_minus_Ca_minus_Gq_cplx
   with k1 = 7.19996e-14 litre^2 10^-6 mole^-1 second^-1, k2 = 2.88e-13 litre second^-1
   From Sternweis et al, Phil Trans R Soc Lond 1992, and the values from other refs eg Homma et al JBC 263(14) pp6592 1988 match. k1 = 5e-5/sec k2 = 240/sec; now 120/sec k3 = 60/sec; now 30/sec Note that the wording in Sternweis et al is ambiguous wr. to the Km for Gq vs non-Gq states of PLC. K1 is still a bit too low. Raise to 7e-5 9 Jun 1996: k1 was 0.0002, changed to 5e-5
101. PLCbeta_slash_PLC_minus_Ca_minus_Gq_slash_PLCb_minus_Ca_minus_Gq_2: PLCbeta_slash_PLC_minus_Ca_minus_Gq_slash_PLCb_minus_Ca_minus_Gq_slash_PLCb_minus_Ca_minus_Gq_cplx [geometry] => DAG [geometry] + IP3 [geometry] + PLCbeta_slash_PLC_minus_Ca_minus_Gq [geometry]
   rate = k3 * PLCbeta_slash_PLC_minus_Ca_minus_Gq_slash_PLCb_minus_Ca_minus_Gq_slash_PLCb_minus_Ca_minus_Gq_cplx
   with k3 = 7.2e-14 litre second^-1
102. MAPK_slash_MAPKK_star__slash_MAPKKtyr_1: MAPK_slash_MAPK [geometry] + MAPK_slash_MAPKK_star_ [geometry] <=> MAPK_slash_MAPKK_star__slash_MAPKKtyr_slash_MAPKKtyr_cplx [geometry]
   rate = k1 * MAPK_slash_MAPK * MAPK_slash_MAPKK_star_ - k2 * MAPK_slash_MAPKK_star__slash_MAPKKtyr_slash_MAPKKtyr_cplx
   with k1 = 4.86e-14 litre^2 10^-6 mole^-1 second^-1, k2 = 1.8e-15 litre second^-1
   The actual MAPKK is 2 forms from Seger et al JBC 267:20 14373(1992) Vmax = 150nmol/min/mg From Haystead et al FEBS 306(1):17-22 we get Km=46.6nM for at least one of the phosphs. Putting these together: k3=0.15/sec, scale to get k2=0.6. k1=0.75/46.6nM=2.7e-5
103. MAPK_slash_MAPKK_star__slash_MAPKKtyr_2: MAPK_slash_MAPKK_star__slash_MAPKKtyr_slash_MAPKKtyr_cplx [geometry] => MAPK_slash_MAPK_minus_tyr [geometry] + MAPK_slash_MAPKK_star_ [geometry]
   rate = k3 * MAPK_slash_MAPKK_star__slash_MAPKKtyr_slash_MAPKKtyr_cplx
   with k3 = 4.5e-16 litre second^-1
104. MAPK_slash_MAPKK_star__slash_MAPKKthr_1: MAPK_slash_MAPK_minus_tyr [geometry] + MAPK_slash_MAPKK_star_ [geometry] <=> MAPK_slash_MAPKK_star__slash_MAPKKthr_slash_MAPKKthr_cplx [geometry]
   rate = k1 * MAPK_slash_MAPK_minus_tyr * MAPK_slash_MAPKK_star_ - k2 * MAPK_slash_MAPKK_star__slash_MAPKKthr_slash_MAPKKthr_cplx
   with k1 = 4.86e-14 litre^2 10^-6 mole^-1 second^-1, k2 = 1.8e-15 litre second^-1
   Rate consts same as for MAPKKtyr.
105. MAPK_slash_MAPKK_star__slash_MAPKKthr_2: MAPK_slash_MAPKK_star__slash_MAPKKthr_slash_MAPKKthr_cplx [geometry] => MAPK_star_ [geometry] + MAPK_slash_MAPKK_star_ [geometry]
   rate = k3 * MAPK_slash_MAPKK_star__slash_MAPKKthr_slash_MAPKKthr_cplx
   with k3 = 4.5e-16 litre second^-1
106. MAPK_slash_Raf_star__minus_GTP_minus_Ras_slash_Raf_star__minus_GTP_minus_Ras_dot_1_1: MAPK_slash_MAPKK [geometry] + MAPK_slash_Raf_star__minus_GTP_minus_Ras [geometry] <=> MAPK_slash_Raf_star__minus_GTP_minus_Ras_slash_Raf_star__minus_GTP_minus_Ras_dot_1_slash_Raf_star__minus_GTP_minus_Ras_dot_1_cplx [geometry]
   rate = k1 * MAPK_slash_MAPKK * MAPK_slash_Raf_star__minus_GTP_minus_Ras - k2 * MAPK_slash_Raf_star__minus_GTP_minus_Ras_slash_Raf_star__minus_GTP_minus_Ras_dot_1_slash_Raf_star__minus_GTP_minus_Ras_dot_1_cplx
   with k1 = 1.41426e-14 litre^2 10^-6 mole^-1 second^-1, k2 = 1.8e-15 litre second^-1
   Kinetics are the same as for the craf-1* activity, ie., k1=1.1e-6, k2=.42, k3 =0.105 These are based on Force et al PNAS USA 91 1270-1274 1994. These parms cannot reach the observed 4X stim of MAPK. So lets increase the affinity, ie, raise k1 10X to 1.1e-5 Lets take it back down to where it was. Back up to 5X: 5.5e-6
107. MAPK_slash_Raf_star__minus_GTP_minus_Ras_slash_Raf_star__minus_GTP_minus_Ras_dot_1_2: MAPK_slash_Raf_star__minus_GTP_minus_Ras_slash_Raf_star__minus_GTP_minus_Ras_dot_1_slash_Raf_star__minus_GTP_minus_Ras_dot_1_cplx [geometry] => MAPK_slash_MAPKK_minus_ser [geometry] + MAPK_slash_Raf_star__minus_GTP_minus_Ras [geometry]
   rate = k3 * MAPK_slash_Raf_star__minus_GTP_minus_Ras_slash_Raf_star__minus_GTP_minus_Ras_dot_1_slash_Raf_star__minus_GTP_minus_Ras_dot_1_cplx
   with k3 = 4.5e-16 litre second^-1
108. MAPK_slash_Raf_star__minus_GTP_minus_Ras_slash_Raf_star__minus_GTP_minus_Ras_dot_2_1: MAPK_slash_MAPKK_minus_ser [geometry] + MAPK_slash_Raf_star__minus_GTP_minus_Ras [geometry] <=> MAPK_slash_Raf_star__minus_GTP_minus_Ras_slash_Raf_star__minus_GTP_minus_Ras_dot_2_slash_Raf_star__minus_GTP_minus_Ras_dot_2_cplx [geometry]
   rate = k1 * MAPK_slash_MAPKK_minus_ser * MAPK_slash_Raf_star__minus_GTP_minus_Ras - k2 * MAPK_slash_Raf_star__minus_GTP_minus_Ras_slash_Raf_star__minus_GTP_minus_Ras_dot_2_slash_Raf_star__minus_GTP_minus_Ras_dot_2_cplx
   with k1 = 1.41426e-14 litre^2 10^-6 mole^-1 second^-1, k2 = 1.8e-15 litre second^-1
   Same kinetics as other c-raf activated forms. See Force et al PNAS 91 1270-1274 1994. k1 = 1.1e-6, k2 = .42, k3 = 1.05 raise k1 to 5.5e-6
109. MAPK_slash_Raf_star__minus_GTP_minus_Ras_slash_Raf_star__minus_GTP_minus_Ras_dot_2_2: MAPK_slash_Raf_star__minus_GTP_minus_Ras_slash_Raf_star__minus_GTP_minus_Ras_dot_2_slash_Raf_star__minus_GTP_minus_Ras_dot_2_cplx [geometry] => MAPK_slash_MAPKK_star_ [geometry] + MAPK_slash_Raf_star__minus_GTP_minus_Ras [geometry]
   rate = k3 * MAPK_slash_Raf_star__minus_GTP_minus_Ras_slash_Raf_star__minus_GTP_minus_Ras_dot_2_slash_Raf_star__minus_GTP_minus_Ras_dot_2_cplx
   with k3 = 4.5e-16 litre second^-1
110. PPhosphatase2A_slash_craf_minus_deph_1: MAPK_slash_craf_minus_1_star_ [geometry] + PPhosphatase2A [geometry] <=> PPhosphatase2A_slash_craf_minus_deph_slash_craf_minus_deph_cplx [geometry]
   rate = k1 * MAPK_slash_craf_minus_1_star_ * PPhosphatase2A - k2 * PPhosphatase2A_slash_craf_minus_deph_slash_craf_minus_deph_cplx
   with k1 = 2.87415e-15 litre^2 10^-6 mole^-1 second^-1, k2 = 3.6e-14 litre second^-1
   See parent PPhosphatase2A for parms
111. PPhosphatase2A_slash_craf_minus_deph_2: PPhosphatase2A_slash_craf_minus_deph_slash_craf_minus_deph_cplx [geometry] => MAPK_slash_craf_minus_1 [geometry] + PPhosphatase2A [geometry]
   rate = k3 * PPhosphatase2A_slash_craf_minus_deph_slash_craf_minus_deph_cplx
   with k3 = 9e-15 litre second^-1
112. PPhosphatase2A_slash_MAPKK_minus_deph_1: MAPK_slash_MAPKK_star_ [geometry] + PPhosphatase2A [geometry] <=> PPhosphatase2A_slash_MAPKK_minus_deph_slash_MAPKK_minus_deph_cplx [geometry]
   rate = k1 * MAPK_slash_MAPKK_star_ * PPhosphatase2A - k2 * PPhosphatase2A_slash_MAPKK_minus_deph_slash_MAPKK_minus_deph_cplx
   with k1 = 2.87415e-15 litre^2 10^-6 mole^-1 second^-1, k2 = 3.6e-14 litre second^-1
   See: Kyriakis et al Nature 358 pp 417-421 1992 Ahn et al Curr Op Cell Biol 4:992-999 1992 for this pathway. See parent PPhosphatase2A for parms.
113. PPhosphatase2A_slash_MAPKK_minus_deph_2: PPhosphatase2A_slash_MAPKK_minus_deph_slash_MAPKK_minus_deph_cplx [geometry] => MAPK_slash_MAPKK_minus_ser [geometry] + PPhosphatase2A [geometry]
   rate = k3 * PPhosphatase2A_slash_MAPKK_minus_deph_slash_MAPKK_minus_deph_cplx
   with k3 = 9e-15 litre second^-1
114. PPhosphatase2A_slash_MAPKK_minus_deph_minus_ser_1: MAPK_slash_MAPKK_minus_ser [geometry] + PPhosphatase2A [geometry] <=> PPhosphatase2A_slash_MAPKK_minus_deph_minus_ser_slash_MAPKK_minus_deph_minus_ser_cplx [geometry]
   rate = k1 * MAPK_slash_MAPKK_minus_ser * PPhosphatase2A - k2 * PPhosphatase2A_slash_MAPKK_minus_deph_minus_ser_slash_MAPKK_minus_deph_minus_ser_cplx
   with k1 = 2.87415e-15 litre^2 10^-6 mole^-1 second^-1, k2 = 3.6e-14 litre second^-1
115. PPhosphatase2A_slash_MAPKK_minus_deph_minus_ser_2: PPhosphatase2A_slash_MAPKK_minus_deph_minus_ser_slash_MAPKK_minus_deph_minus_ser_cplx [geometry] => MAPK_slash_MAPKK [geometry] + PPhosphatase2A [geometry]
   rate = k3 * PPhosphatase2A_slash_MAPKK_minus_deph_minus_ser_slash_MAPKK_minus_deph_minus_ser_cplx
   with k3 = 9e-15 litre second^-1
116. PPhosphatase2A_slash_craf_star__star__minus_deph_1: MAPK_slash_craf_minus_1_star__star_ [geometry] + PPhosphatase2A [geometry] <=> PPhosphatase2A_slash_craf_star__star__minus_deph_slash_craf_star__star__minus_deph_cplx [geometry]
   rate = k1 * MAPK_slash_craf_minus_1_star__star_ * PPhosphatase2A - k2 * PPhosphatase2A_slash_craf_star__star__minus_deph_slash_craf_star__star__minus_deph_cplx
   with k1 = 2.87415e-15 litre^2 10^-6 mole^-1 second^-1, k2 = 3.6e-14 litre second^-1
   Ueki et al JBC 269(22) pp 15756-15761 1994 show hyperphosphorylation of craf, so this is there to dephosphorylate it. Identity of phosphatase is not known to me, but it may be PP2A like the rest, so I have made it so.
117. PPhosphatase2A_slash_craf_star__star__minus_deph_2: PPhosphatase2A_slash_craf_star__star__minus_deph_slash_craf_star__star__minus_deph_cplx [geometry] => MAPK_slash_craf_minus_1_star_ [geometry] + PPhosphatase2A [geometry]
   rate = k3 * PPhosphatase2A_slash_craf_star__star__minus_deph_slash_craf_star__star__minus_deph_cplx
   with k3 = 9e-15 litre second^-1
118. Ras_slash_GEF_minus_Gprot_minus_bg_slash_GEF_minus_bg_act_minus_ras_1: Ras_slash_GDP_minus_Ras [geometry] + Ras_slash_GEF_minus_Gprot_minus_bg [geometry] <=> Ras_slash_GEF_minus_Gprot_minus_bg_slash_GEF_minus_bg_act_minus_ras_slash_GEF_minus_bg_act_minus_ras_cplx [geometry]
   rate = k1 * Ras_slash_GDP_minus_Ras * Ras_slash_GEF_minus_Gprot_minus_bg - k2 * Ras_slash_GEF_minus_Gprot_minus_bg_slash_GEF_minus_bg_act_minus_ras_slash_GEF_minus_bg_act_minus_ras_cplx
   with k1 = 2.97e-16 litre^2 10^-6 mole^-1 second^-1, k2 = 1.2e-16 litre second^-1
   Kinetics based on the activation of Gq by the receptor complex in the Gq model (in turn based on the Mahama and Linderman model) k1 = 2e-5, k2 = 1e-10, k3 = 10 (I do not know why they even bother with k2). Lets put k1 at 2e-6 to get a reasonable equilibrium More specific values from, eg.g: Orita et al JBC 268(34) 25542-25546 from rasGRF and smgGDS: k1=3.3e-7; k2 = 0.08, k3 = 0.02
119. Ras_slash_GEF_minus_Gprot_minus_bg_slash_GEF_minus_bg_act_minus_ras_2: Ras_slash_GEF_minus_Gprot_minus_bg_slash_GEF_minus_bg_act_minus_ras_slash_GEF_minus_bg_act_minus_ras_cplx [geometry] => Ras_slash_GTP_minus_Ras [geometry] + Ras_slash_GEF_minus_Gprot_minus_bg [geometry]
   rate = k3 * Ras_slash_GEF_minus_Gprot_minus_bg_slash_GEF_minus_bg_act_minus_ras_slash_GEF_minus_bg_act_minus_ras_cplx
   with k3 = 3e-17 litre second^-1
120. Ras_slash_GEF_star__slash_GEF_star__minus_act_minus_ras_1: Ras_slash_GDP_minus_Ras [geometry] + Ras_slash_GEF_star_ [geometry] <=> Ras_slash_GEF_star__slash_GEF_star__minus_act_minus_ras_slash_GEF_star__minus_act_minus_ras_cplx [geometry]
   rate = k1 * Ras_slash_GDP_minus_Ras * Ras_slash_GEF_star_ - k2 * Ras_slash_GEF_star__slash_GEF_star__minus_act_minus_ras_slash_GEF_star__minus_act_minus_ras_cplx
   with k1 = 2.97e-16 litre^2 10^-6 mole^-1 second^-1, k2 = 1.2e-16 litre second^-1
   Kinetics same as GEF-bg-act-ras
121. Ras_slash_GEF_star__slash_GEF_star__minus_act_minus_ras_2: Ras_slash_GEF_star__slash_GEF_star__minus_act_minus_ras_slash_GEF_star__minus_act_minus_ras_cplx [geometry] => Ras_slash_GTP_minus_Ras [geometry] + Ras_slash_GEF_star_ [geometry]
   rate = k3 * Ras_slash_GEF_star__slash_GEF_star__minus_act_minus_ras_slash_GEF_star__minus_act_minus_ras_cplx
   with k3 = 3e-17 litre second^-1
122. Ras_slash_GAP_slash_GAP_minus_inact_minus_ras_1: Ras_slash_GTP_minus_Ras [geometry] + Ras_slash_GAP [geometry] <=> Ras_slash_GAP_slash_GAP_minus_inact_minus_ras_slash_GAP_minus_inact_minus_ras_cplx [geometry]
   rate = k1 * Ras_slash_GTP_minus_Ras * Ras_slash_GAP - k2 * Ras_slash_GAP_slash_GAP_minus_inact_minus_ras_slash_GAP_minus_inact_minus_ras_cplx
   with k1 = 7.42284e-14 litre^2 10^-6 mole^-1 second^-1, k2 = 6e-14 litre second^-1
   From Eccleston et al JBC 268(36)pp27012-19 get Kd < 2uM, kcat - 10/sec From Martin et al Cell 63 843-849 1990 get Kd ~ 250 nM, kcat = 20/min I will go with the Eccleston figures as there are good error bars (10%). In general the values are reasonably close. k1 = 1.666e-3/sec, k2 = 1000/sec, k3 = 10/sec (note k3 is rate-limiting) 5 Nov 2002: Changed ratio term to 4 from 100. Now we have k1=8.25e-5; k2=40, k3=10. k3 is still rate-limiting.
123. Ras_slash_GAP_slash_GAP_minus_inact_minus_ras_2: Ras_slash_GAP_slash_GAP_minus_inact_minus_ras_slash_GAP_minus_inact_minus_ras_cplx [geometry] => Ras_slash_GDP_minus_Ras [geometry] + Ras_slash_GAP [geometry]
   rate = k3 * Ras_slash_GAP_slash_GAP_minus_inact_minus_ras_slash_GAP_minus_inact_minus_ras_cplx
   with k3 = 1.5e-14 litre second^-1
124. Ras_slash_CaM_minus_GEF_slash_CaM_minus_GEF_minus_act_minus_ras_1: Ras_slash_GDP_minus_Ras [geometry] + Ras_slash_CaM_minus_GEF [geometry] <=> Ras_slash_CaM_minus_GEF_slash_CaM_minus_GEF_minus_act_minus_ras_slash_CaM_minus_GEF_minus_act_minus_ras_cplx [geometry]
   rate = k1 * Ras_slash_GDP_minus_Ras * Ras_slash_CaM_minus_GEF - k2 * Ras_slash_CaM_minus_GEF_slash_CaM_minus_GEF_minus_act_minus_ras_slash_CaM_minus_GEF_minus_act_minus_ras_cplx
   with k1 = 2.97e-16 litre^2 10^-6 mole^-1 second^-1, k2 = 1.2e-16 litre second^-1
   Kinetics same as GEF-bg_act-ras
125. Ras_slash_CaM_minus_GEF_slash_CaM_minus_GEF_minus_act_minus_ras_2: Ras_slash_CaM_minus_GEF_slash_CaM_minus_GEF_minus_act_minus_ras_slash_CaM_minus_GEF_minus_act_minus_ras_cplx [geometry] => Ras_slash_GTP_minus_Ras [geometry] + Ras_slash_CaM_minus_GEF [geometry]
   rate = k3 * Ras_slash_CaM_minus_GEF_slash_CaM_minus_GEF_minus_act_minus_ras_slash_CaM_minus_GEF_minus_act_minus_ras_cplx
   with k3 = 3e-17 litre second^-1
126. PKA_minus_active_slash_PKA_minus_phosph_minus_GEF_1: Ras_slash_inact_minus_GEF [geometry] + PKA_minus_active [geometry] <=> PKA_minus_active_slash_PKA_minus_phosph_minus_GEF_slash_PKA_minus_phosph_minus_GEF_cplx [geometry]
   rate = k1 * Ras_slash_inact_minus_GEF * PKA_minus_active - k2 * PKA_minus_active_slash_PKA_minus_phosph_minus_GEF_slash_PKA_minus_phosph_minus_GEF_cplx
   with k1 = 9.00004e-15 litre^2 10^-6 mole^-1 second^-1, k2 = 5.4e-14 litre second^-1
   This pathway inhibits Ras when cAMP is elevated. See: Hordijk et al JBC 269:5 3534-3538 1994 Burgering et al EMBO J 12:11 4211-4220 1993 The rates are the same as used in PKA-phosph-I1
127. PKA_minus_active_slash_PKA_minus_phosph_minus_GEF_2: PKA_minus_active_slash_PKA_minus_phosph_minus_GEF_slash_PKA_minus_phosph_minus_GEF_cplx [geometry] => Ras_slash_inact_minus_GEF_star_ [geometry] + PKA_minus_active [geometry]
   rate = k3 * PKA_minus_active_slash_PKA_minus_phosph_minus_GEF_slash_PKA_minus_phosph_minus_GEF_cplx
   with k3 = 1.35e-14 litre second^-1
128. PKA_minus_active_slash_PKA_minus_phosph_minus_I1_1: PP1_slash_I1 [geometry] + PKA_minus_active [geometry] <=> PKA_minus_active_slash_PKA_minus_phosph_minus_I1_slash_PKA_minus_phosph_minus_I1_cplx [geometry]
   rate = k1 * PP1_slash_I1 * PKA_minus_active - k2 * PKA_minus_active_slash_PKA_minus_phosph_minus_I1_slash_PKA_minus_phosph_minus_I1_cplx
   with k1 = 9.00004e-15 litre^2 10^-6 mole^-1 second^-1, k2 = 5.4e-14 litre second^-1
   #s from Bramson et al CRC crit rev Biochem 15:2 93-124. They have a huge list of peptide substrates and I have chosen high-ish rates. These consts give too much PKA activity, so lower Vmax 1/3. Now, k1 = 3e-5, k2 = 36, k3 = 9 (still pretty fast). Also lower Km 1/3 so k1 = 1e-5 Cohen et al FEBS Lett 76:182-86 1977 say rate =30% PKA act on phosphokinase beta.
129. PKA_minus_active_slash_PKA_minus_phosph_minus_I1_2: PKA_minus_active_slash_PKA_minus_phosph_minus_I1_slash_PKA_minus_phosph_minus_I1_cplx [geometry] => PP1_slash_I1_star_ [geometry] + PKA_minus_active [geometry]
   rate = k3 * PKA_minus_active_slash_PKA_minus_phosph_minus_I1_slash_PKA_minus_phosph_minus_I1_cplx
   with k3 = 1.35e-14 litre second^-1
130. PKA_minus_active_slash_phosph_minus_PDE_1: AC_slash_cAMP_minus_PDE [geometry] + PKA_minus_active [geometry] <=> PKA_minus_active_slash_phosph_minus_PDE_slash_phosph_minus_PDE_cplx [geometry]
   rate = k1 * AC_slash_cAMP_minus_PDE * PKA_minus_active - k2 * PKA_minus_active_slash_phosph_minus_PDE_slash_phosph_minus_PDE_cplx
   with k1 = 9.00004e-15 litre^2 10^-6 mole^-1 second^-1, k2 = 5.4e-14 litre second^-1
   Same rates as PKA-phosph-I1
131. PKA_minus_active_slash_phosph_minus_PDE_2: PKA_minus_active_slash_phosph_minus_PDE_slash_phosph_minus_PDE_cplx [geometry] => AC_slash_cAMP_minus_PDE_star_ [geometry] + PKA_minus_active [geometry]
   rate = k3 * PKA_minus_active_slash_phosph_minus_PDE_slash_phosph_minus_PDE_cplx
   with k3 = 1.35e-14 litre second^-1
132. Shc_star__dot_Sos_dot_Grb2_slash_Sos_dot_Ras_GEF_1: Ras_slash_GDP_minus_Ras [geometry] + Shc_star__dot_Sos_dot_Grb2 [geometry] <=> Shc_star__dot_Sos_dot_Grb2_slash_Sos_dot_Ras_GEF_slash_Sos_dot_Ras_GEF_cplx [geometry]
   rate = k1 * Ras_slash_GDP_minus_Ras * Shc_star__dot_Sos_dot_Grb2 - k2 * Shc_star__dot_Sos_dot_Grb2_slash_Sos_dot_Ras_GEF_slash_Sos_dot_Ras_GEF_cplx
   with k1 = 2.97e-16 litre^2 10^-6 mole^-1 second^-1, k2 = 1.2e-16 litre second^-1
133. Shc_star__dot_Sos_dot_Grb2_slash_Sos_dot_Ras_GEF_2: Shc_star__dot_Sos_dot_Grb2_slash_Sos_dot_Ras_GEF_slash_Sos_dot_Ras_GEF_cplx [geometry] => Ras_slash_GTP_minus_Ras [geometry] + Shc_star__dot_Sos_dot_Grb2 [geometry]
   rate = k3 * Shc_star__dot_Sos_dot_Grb2_slash_Sos_dot_Ras_GEF_slash_Sos_dot_Ras_GEF_cplx
   with k3 = 3e-17 litre second^-1
134. EGFR_slash_L_dot_EGFR_slash_phosph_PLC_g_1: PLC_g_slash_Ca_dot_PLC_g [geometry] + EGFR_slash_L_dot_EGFR [geometry] <=> EGFR_slash_L_dot_EGFR_slash_phosph_PLC_g_slash_phosph_PLC_g_cplx [geometry]
   rate = k1 * PLC_g_slash_Ca_dot_PLC_g * EGFR_slash_L_dot_EGFR - k2 * EGFR_slash_L_dot_EGFR_slash_phosph_PLC_g_slash_phosph_PLC_g_cplx
   with k1 = 4.49995e-15 litre^2 10^-6 mole^-1 second^-1, k2 = 1.2e-15 litre second^-1
   Hsu et al JBC 266:1 603-608 1991 Km = 385 +- 100 uM, Vm = 5.1 +-1 pmol/min/ug for PLC-771. Other sites have similar range, but are not stim as much by EGF. k1 = 2.8e-2/385/6e5 = 1.2e-10. Phenomenally slow. But Sherrill and Kyte say turnover # for angiotensin II is 5/min for cell extt, and 2/min for placental. Also see Okada et al for Shc rates which are much faster.
135. EGFR_slash_L_dot_EGFR_slash_phosph_PLC_g_2: EGFR_slash_L_dot_EGFR_slash_phosph_PLC_g_slash_phosph_PLC_g_cplx [geometry] => PLC_g_slash_Ca_dot_PLC_g_star_ [geometry] + EGFR_slash_L_dot_EGFR [geometry]
   rate = k3 * EGFR_slash_L_dot_EGFR_slash_phosph_PLC_g_slash_phosph_PLC_g_cplx
   with k3 = 3e-16 litre second^-1
136. EGFR_slash_L_dot_EGFR_slash_phosph_Shc_1: EGFR_slash_SHC [geometry] + EGFR_slash_L_dot_EGFR [geometry] <=> EGFR_slash_L_dot_EGFR_slash_phosph_Shc_slash_phosph_Shc_cplx [geometry]
   rate = k1 * EGFR_slash_SHC * EGFR_slash_L_dot_EGFR - k2 * EGFR_slash_L_dot_EGFR_slash_phosph_Shc_slash_phosph_Shc_cplx
   with k1 = 1.79995e-15 litre^2 10^-6 mole^-1 second^-1, k2 = 1.2e-15 litre second^-1
   Rates from Okada et al JBC 270:35 pp 20737 1995 Km = 0.70 to 0.85 uM, Vmax = 4.4 to 5.0 pmol/min. Unfortunately the amount of enzyme is not known, the prep is only partially purified. Time course of phosph is max within 30 sec, falls back within 20 min. Ref: Sasaoka et al JBC 269:51 32621 1994. Use k3 = 0.1 based on this tau.
137. EGFR_slash_L_dot_EGFR_slash_phosph_Shc_2: EGFR_slash_L_dot_EGFR_slash_phosph_Shc_slash_phosph_Shc_cplx [geometry] => EGFR_slash_SHC_star_ [geometry] + EGFR_slash_L_dot_EGFR [geometry]
   rate = k3 * EGFR_slash_L_dot_EGFR_slash_phosph_Shc_slash_phosph_Shc_cplx
   with k3 = 3e-16 litre second^-1
138. PLC_g_slash_Ca_dot_PLC_g_slash_PIP2_hydrolysis: PIP2 [geometry] => DAG [geometry] + IP3 [geometry]
   modifier: PLC_g_slash_Ca_dot_PLC_g [geometry] (raises the rate)
   rate = kcat * PLC_g_slash_Ca_dot_PLC_g * PIP2 / (Km + PIP2)
   with kcat = 2.1e-14 litre second^-1, Km = 97.2222 litre^-1 10^-6 mole
   Mainly Homma et al JBC 263:14 1988 pp 6592, but these parms are the Ca-stimulated form. It is not clear whether the enzyme is activated by tyrosine phosphorylation at this point or not. Wahl et al JBC 267:15 10447-10456 1992 say that the Ca_stim and phosph form has 7X higher affinity for substrate than control. This is close to Wahl\'s figure 7, which I am using as reference.
139. PLC_g_slash_Ca_dot_PLC_g_star__slash_PIP2_hydrolysis: PIP2 [geometry] => DAG [geometry] + IP3 [geometry]
   modifier: PLC_g_slash_Ca_dot_PLC_g_star_ [geometry] (raises the rate)
   rate = kcat * PLC_g_slash_Ca_dot_PLC_g_star_ * PIP2 / (Km + PIP2)
   with kcat = 8.55e-14 litre second^-1, Km = 19.7917 litre^-1 10^-6 mole
   Mainly Homma et al JBC 263:14 1988 pp 6592, but these parms are the Ca-stimulated form. It is not clear whether the enzyme is activated by tyrosine phosphorylation at this point or not. Wahl et al JBC 267:15 10447-10456 1992 say that this has 7X higher affinity for substrate than control.
140. CaMKII_slash_tot_CaM_CaMKII_slash_CaM_act_305_1: CaMKII_slash_CaMKII_minus_thr286 [geometry] + CaMKII_slash_tot_CaM_CaMKII [geometry] <=> CaMKII_slash_tot_CaM_CaMKII_slash_CaM_act_305_slash_CaM_act_305_cplx [geometry]
   rate = k1 * CaMKII_slash_CaMKII_minus_thr286 * CaMKII_slash_tot_CaM_CaMKII - k2 * CaMKII_slash_tot_CaM_CaMKII_slash_CaM_act_305_slash_CaM_act_305_cplx
   with k1 = 3.9613e-16 litre^2 10^-6 mole^-1 second^-1, k2 = 3.6e-14 litre second^-1
   Rates from autocamtide phosphorylation, from Hanson and Schulman JBC 267:24 17216-17224 1992. Jan 1 1998: Speed up 12x to match fig 5.
141. CaMKII_slash_tot_CaM_CaMKII_slash_CaM_act_305_2: CaMKII_slash_tot_CaM_CaMKII_slash_CaM_act_305_slash_CaM_act_305_cplx [geometry] => CaMKII_slash_CaMKII_star__star__star_ [geometry] + CaMKII_slash_tot_CaM_CaMKII [geometry]
   rate = k3 * CaMKII_slash_tot_CaM_CaMKII_slash_CaM_act_305_slash_CaM_act_305_cplx
   with k3 = 9e-15 litre second^-1
142. CaMKII_slash_tot_CaM_CaMKII_slash_CaM_act_286_1: CaMKII_slash_CaMKII_minus_CaM [geometry] + CaMKII_slash_tot_CaM_CaMKII [geometry] <=> CaMKII_slash_tot_CaM_CaMKII_slash_CaM_act_286_slash_CaM_act_286_cplx [geometry]
   rate = k1 * CaMKII_slash_CaMKII_minus_CaM * CaMKII_slash_tot_CaM_CaMKII - k2 * CaMKII_slash_tot_CaM_CaMKII_slash_CaM_act_286_slash_CaM_act_286_cplx
   with k1 = 3.30102e-17 litre^2 10^-6 mole^-1 second^-1, k2 = 3e-15 litre second^-1
143. CaMKII_slash_tot_CaM_CaMKII_slash_CaM_act_286_2: CaMKII_slash_tot_CaM_CaMKII_slash_CaM_act_286_slash_CaM_act_286_cplx [geometry] => CaMKII_slash_CaMKII_minus_thr286_star__minus_CaM [geometry] + CaMKII_slash_tot_CaM_CaMKII [geometry]
   rate = k3 * CaMKII_slash_tot_CaM_CaMKII_slash_CaM_act_286_slash_CaM_act_286_cplx
   with k3 = 7.5e-16 litre second^-1
144. CaMKII_slash_tot_autonomous_CaMKII_slash_auton_305_1: CaMKII_slash_CaMKII_minus_thr286 [geometry] + CaMKII_slash_tot_autonomous_CaMKII [geometry] <=> CaMKII_slash_tot_autonomous_CaMKII_slash_auton_305_slash_auton_305_cplx [geometry]
   rate = k1 * CaMKII_slash_CaMKII_minus_thr286 * CaMKII_slash_tot_autonomous_CaMKII - k2 * CaMKII_slash_tot_autonomous_CaMKII_slash_auton_305_slash_auton_305_cplx
   with k1 = 2.57134e-16 litre^2 10^-6 mole^-1 second^-1, k2 = 3.6e-14 litre second^-1
   See Hanson and Schulman again, for afterburst rates of phosph.
145. CaMKII_slash_tot_autonomous_CaMKII_slash_auton_305_2: CaMKII_slash_tot_autonomous_CaMKII_slash_auton_305_slash_auton_305_cplx [geometry] => CaMKII_slash_CaMKII_star__star__star_ [geometry] + CaMKII_slash_tot_autonomous_CaMKII [geometry]
   rate = k3 * CaMKII_slash_tot_autonomous_CaMKII_slash_auton_305_slash_auton_305_cplx
   with k3 = 9e-15 litre second^-1
146. CaMKII_slash_tot_autonomous_CaMKII_slash_auton_286_1: CaMKII_slash_CaMKII_minus_CaM [geometry] + CaMKII_slash_tot_autonomous_CaMKII [geometry] <=> CaMKII_slash_tot_autonomous_CaMKII_slash_auton_286_slash_auton_286_cplx [geometry]
   rate = k1 * CaMKII_slash_CaMKII_minus_CaM * CaMKII_slash_tot_autonomous_CaMKII - k2 * CaMKII_slash_tot_autonomous_CaMKII_slash_auton_286_slash_auton_286_cplx
   with k1 = 2.14285e-17 litre^2 10^-6 mole^-1 second^-1, k2 = 3e-15 litre second^-1